Organism: Mus musculus
Source: TRRUST v2
Content: regulatory links found by sentence-based text mining and checked by hand

Activated targets (1):
- Il11 (interleukin 11): PMID 12929935

Targets, direction not stated (6):
- Ccl5 (C-C motif chemokine ligand 5): PMID 19828633
- Ccn1 (cellular communication network factor 1): PMID 21212405
- Gcm2 (glial cells missing homolog 2): PMID 22174410
- Jun (Jun proto-oncogene, AP-1 transcription factor subunit): PMID 12181441
- Mmp2 (matrix metallopeptidase 2): PMID 16258061
- Tcirg1 (T cell, immune regulator 1, ATPase, H+ transporting, lysosomal V0 protein A3): PMID 17419679

Transcription factor: Jund (jun D proto-oncogene, AP-1 transcription factor subunit)
